Pathway figure: Riboflavin biosynthetic pathway with dedicated enzymes noted
Paper: Identification of the phosphatase essential for riboflavin biosynthesis in Aquifex aeolicus. Zoe A. Hoffpauir, et al. J Biol Chem. 2025 May;301(5). PMC12051542, F1
Possible Homo sapiens genes, matched automatically to the figure's text: MTG1, RIT2, ANKRD23, OFCC1, DECR1, RIT1, DEFA1, CBX5, DEFA1B, LUM

Caption: Riboflavin biosynthetic pathway with dedicated enzymes noted. Highlighted by the gray box is the dephosphorylation step of interest that lacks a dedicated phosphatase. ARAPD, 5-amino-6-ribitylamino-pyrimidinedione; ARAPDP, 5-amino-6-ribitylamino-pyrimidinedione 5′-phosphate; DARP, 2,5-diamino-6-ribosylamino-pyrimidinone 5′-phosphate; DHBP, 3,4-dihydroxy-2-butanone 4-phosphate; LUM, 6,7-dimethyl-8-ribitlyllumazine; RibA, GTP cyclohydrolase II; RibB, 3,4-dihydroxy-2-butanone 4-phosphate synthase; RibD, bifunctional pyrimidine deaminase/reductase; Ru5P, D-ribulose 5-phosphate
